A drug

[Properties]
- Formula: C21H31ClN2O
- Exact mass: 362.2125
- Mol weight: 362.93

[Efficacy]
- Analgesic, Antipyretic

Name of this drug: Viminol (INN)
KEGG drug D07295

[Classification]
- Anatomical Therapeutic Chemical (ATC) classification > N NERVOUS SYSTEM > N02 ANALGESICS > N02B OTHER ANALGESICS AND ANTIPYRETICS > N02BG Other analgesics and antipyretics > N02BG05 Viminol

[Comment]
- ATC code: N02BG05
- Chemical structure group: DG00829

[Cross-references]
- CAS: 21363-18-8
- PubChem: 51091632
- LigandBox: D07295
- NIKKAJI: J12.817A
